Demethyl-4-deoxygadusol
KEGG compound C21281
Also called: 2,3,5-Trihydroxy-5-(hydroxymethyl)cyclohex-2-en-1-one

## Properties
- Formula: C7H10O5
- Exact mass: 174.0528
- Mol weight: 174.1513

## Reactions
- Sedoheptulose 7-phosphate <=> Demethyl-4-deoxygadusol + Orthophosphate + H2O (R11326, EC 4.2.3.154)

## Cross-references
- PubChem: 318172261
